Type: protein
Organism: Homo sapiens

Curated causal relations that act on it:
- TET2 (Methylcytosine dioxygenase TET2) up-regulates [this protein] by binding.
  Evidence (PMID 23353889; Homo sapiens): Tet2 and tet3 associate with the o_glcnac transferase [this protein] / tet2 and tet3 promote [this protein]_mediated glcnacylation
- TET3 (Methylcytosine dioxygenase TET3) up-regulates [this protein] by binding.
  Evidence (PMID 23353889; Homo sapiens): Tet2 and tet3 associate with the o_glcnac transferase [this protein] / tet2 and tet3 promote [this protein]_mediated glcnacylation
- EIF2AK3 (Eukaryotic translation initiation factor 2-alpha kinase 3) up-regulates the activity of [this protein] by phosphorylation.
  Evidence (PMID 33592173; Homo sapiens): Collectively, these results indicate that upon cold and β-adrenergic stimulation PERK-activated [this protein] catalyzes the O-GlcNAcylation of CK2α and TOM70 which enhances MIC19 import into the mitochondria increasing cristae formation and cell respiration (Figure 7I). Here, we report that the ER-resident kinase PERK is activated upon cold or β-adrenergic stimulation and directly phosphorylates [this protein].
- GSK3B (Glycogen synthase kinase-3 beta) up-regulates the activity of [this protein] by phosphorylation at Ser3 (sSVGNVAD), Ser4 (sVGNVADS).
  Evidence (PMID 23395175; Homo sapiens): But [this protein] activity is modulated by GSK3beta (XREF_FIG) and GSK3beta activity is known to oscillate through Ser9 phoshorylation. Here, we found that [this protein] is phosphorylated at serines 3 or 4 by GSK3beta and that O GlcNAcylation of [this protein] also occurs on the same or neighboring serine residues, suggesting interacting phosphorylation and O GlcNAcylation events on [this protein] itself.
  Evidence (PMID 23395175; Mus musculus, brain): We employed a circadian proteomic approach to demonstrate that circadian timing of phosphorylation is a critical factor in regulating complex GSK3β-dependent pathways and identified O-GlcNAc transferase ([this protein]) as a substrate of GSK3β. Interestingly, [this protein] activity is regulated by GSK3β; hence, [this protein] and GSK3β exhibit reciprocal regulation.
- XIAP (E3 ubiquitin-protein ligase XIAP) down-regulates the quantity of [this protein] by ubiquitination.
  Evidence (PMID 32994395; Homo sapiens): These results demonstrate that XIAP acts as an E3 ubiquitin ligase and ubiquitinates [this protein] in HCT116 colon cancer cells. XIAP promotes the ubiquitin-dependent proteasomal degradation of [this protein].

Regulated entity: OGT
Identifier: O15294
Protein name: UDP-N-acetylglucosamine--peptide N-acetylglucosaminyltransferase 110 kDa subunit